EC 2.4.1.25: 4-alpha-glucanotransferase (BRENDA) (part 3 of 9)
Reaction: Transfers a segment of a (1->4)-alpha-D-glucan to a new position in an acceptor, which may be glucose or a (1->4)-alpha-D-glucan
Cloning in Thermus thermophilus: malQ gene clone in pET expression vector system [Van der Maarel 2000]; expression of the His-tagged enzyme in Escherichia coli strain BL21(DE3) [Barends 2007]
Purification in Thermus thermophilus: recombinant His-tagged enzyme from Escherichia coli strain BL21(DE3) by heat treatment and nickel affinity chromatography, removal of the His-tag through cleavage with bovine thrombin [Barends 2007]
Application in Thermus thermophilus: nutrition (potential applications in the starch industry) [Van der Maarel 2000]; synthesis (potential applications in the starch industry) [Van der Maarel 2000]; potential industrial application of amylomaltases from extremophilic Bacteria and Archaea, overview [Leoni 2021]; synthesis (starch modifications and synthesis of cycloamyloses (CAs) for applicative purposes, detailed overview) [Leoni 2021]
Names used in Thermus thermophilus: AMase [Kaper 2007]; amylomaltase [Kaper 2007, Barends 2007, Hansen 2009, Sorndech 2016, Boonna 2019, Leoni 2021, Korompokis 2021, Krusong 2022]; the enzyme belongs to the glycoside hydrolase family 77, GH77, which belongs to the alpha-amylase superfamily, Clan H, together with GH13 and GH70 [Kaper 2007]; alpha-amylase-like transglycosylase [Barends 2007]; amylomaltases are glycosyl hydrolases belonging to glycoside hydrolase family 77 [Barends 2007]; 4-alpha-D-alpha-glucanotransferase [Sorndech 2016]; 4-alpha-glucanotransferase [Boonna 2019]; 4alphaGT [Boonna 2019]; 4alpha-GTase [Leoni 2021]; MalQ [Leoni 2021, Korompokis 2021, Krusong 2022]; prokaryotic 4-alpha-glucanotransferase [Leoni 2021, Krusong 2022]; AMM [Korompokis 2021]; 4alphaGTase [Krusong 2022]; TtAM [Krusong 2022]

Protein in Escherichia coli: studied in [Palmer 1976, Schmidt 1979, Kakefuda 1989, Goda 1997, Colleoni 1999b, Terada 1999, Nakayama 2000, Przylas 2000, Roujeinikova 2002, Wattebled 2003, Lu 2006]; Ml 308; IFO 3806 [Kitahata 1989a, Kitahata 1989b]; ML [Kaper 2004]; malQ (P15977) [Weiss 2015, Marecek 2021, Leoni 2021, Krusong 2022]
Reaction and mechanism in Escherichia coli: Transfers a segment of a (1->4)-alpha-D-glucan to a new position in an acceptor, which may be glucose or a (1->4)-alpha-D-glucan (reactions catalyzed by 4alpha-GTases: disproportionation, transglycosylation, and cyclization, overview) [Leoni 2021]
Natural substrates and products in Escherichia coli: maltodextrin + maltose -> maltooligosaccharides (catabolic processing of glycogen and maltodextrins) [Palmer 1976]; maltopentaose + maltopentaose -> maltooligosaccharides (metabolism of starch in the bacterium) [Kakefuda 1989, Kitahata 1989a, Przylas 2000]; 1,4-alpha-D-glucan + 1,4-alpha-D-glucan -> maltooligosaccharides (it is proposed that a soluble heteroglycan is the in vivo substrate for DPE2. An alternative route to metabolize the glucan residues in soluble heteroglycan exists in Escherichia coli) [Lu 2006]; maltodextrin + maltose -> maltooligosaccharides + alpha-D-glucose [Weiss 2015]
Substrates and products in Escherichia coli: 1,4-alpha-D-glucan + 1,4-alpha-D-glucan -> maltooligosaccharides [Palmer 1976, Terada 1999]; 1,4-alpha-D-glucan + glucose -> maltooligosaccharides [Palmer 1976, Terada 1999]; maltodextrin + maltose -> maltooligosaccharides [Palmer 1976]; maltohexaose + maltopentaose -> maltooligosaccharides [Palmer 1976]; maltose + (1,4-alpha-glucan)n+1 -> D-glucose + (1,4-alpha-glucan)n+1 [Palmer 1976]; maltose + maltose -> maltotriose + glucose [Palmer 1976, Schmidt 1979]; maltotriose + maltotriose -> maltopentaose + maltotetraose [Palmer 1976]; maltose is inable to serve as a donor substrate, serving only as an acceptor substrate [Palmer 1976]; maltodextrin + maltodextrin -> maltooligosaccharides [Kitahata 1989a]; maltopentaitol -> maltohexaitol + ? [Kitahata 1989a]; maltosylsucrose -> ? [Kitahata 1989a]; maltotetraitol -> maltopentaitol + ? [Kitahata 1989a]; does not act on maltitol, maltotriitol, glucosylsucrose, isomaltose, panose, isopanose or isomaltosylmaltose, enzyme does not catalyze hydrolytic action on maltotetraitol, maltopentaitol or maltosylsucrose, sorbitol and maltitol are not produced [Kitahata 1989a]; strain ML308, D-glucose, D-mannose, methyl-alpha-D-glucoside, phenyl-alpha-D-glucoside, methyl-alpha-D-mannoside and cellobiose have no activity as acceptors [Kitahata 1989b]; D-galactose, sugar alcohols such as sorbitol and xylitol and glycerol are not effective as acceptors [Kitahata 1989b]; starch + 2-deoxy-D-glucose -> ? [Kitahata 1989b]; starch + cellobiose -> ? [Kitahata 1989b]; starch + D-allose -> oligosaccharides terminated by 4-O-alpha-D-glucopyranosyl-D-allose [Kitahata 1989b]; starch + D-glucosamine -> ? [Kitahata 1989b]; starch + D-glucose -> oligosaccharides [Kitahata 1989b]; starch + D-mannose -> oligosaccharides terminated by 4-O-alpha-D-glucopyranosyl-D-mannose [Kitahata 1989b]; starch + D-sucrose -> ? [Kitahata 1989b]; starch + D-xylose -> oligosaccharides terminated by 4-O-alpha-D-glucopyranosyl-D-xylose [Kitahata 1989b]; starch + isomaltose -> ? [Kitahata 1989b]; starch + L-sorbose -> ? [Kitahata 1989b]; starch + methyl-alpha-D-glucoside -> ? [Kitahata 1989b]; starch + methyl-beta-D-glucoside -> ? [Kitahata 1989b]; starch + N-acetyl-D-glucosamine -> oligosaccharides terminated by 4-O-alpha-D-glucopyranosyl-N-acetyl-D-glucosamine [Kitahata 1989b]; starch + phenyl-alpha-D-glucoside -> ? [Kitahata 1989b]; starch + phenyl-beta-D-glucoside -> ? [Kitahata 1989b]; acts in concert with EC 2.4.1.1 [Goda 1997, Wattebled 2003]
Substrates and products in Escherichia coli: (alpha-1,4-D-glucan)m + (alpha-1,4-D-glucan)m <=> cyclic(alpha-1,4-glucan)x + (alpha-1,4-D-glucan)m-x [Przylas 2000]; (alpha-1,4-D-glucan)m + (alpha-1,4-D-glucan)n <=> (alpha-1,4-D-glucan)m-x + (alpha-1,4-D-glucan)n+x [Przylas 2000]; (alpha-1,4-D-glucan)m + H2O <=> (alpha-1,4-D-glucan)x + (alpha-1,4-D-glucan)m-x [Przylas 2000]; 1,4-alpha-D-glucan + 1,4-alpha-D-glucan -> maltooligosaccharide (maltose and a highly branched, soluble heteroglycan are excellent substrates for DPE2) [Lu 2006]; maltose + maltose -> maltooligosaccharides + D-glucose [Weiss 2015]; maltotriose + maltotriose -> maltooligosaccharides + D-glucose [Weiss 2015]; maltose, maltotriose, maltotetraose, and beta-cyclodextrin substrate binding enzyme structures, analysis and docking, overview [Marecek 2021]; amylomaltases (4-alpha-glucanotransferases) are enzymes which can perform a double-step catalytic process, resulting in a transglycosylation reaction. They hydrolyse glucosidic bonds of alpha-1,4'-D-glucans and transfer the glucan portion with the newly available anomeric carbon to the 4'-position of an alpha-1,4'-D-glucan acceptor. The intramolecular reaction produces a cyclic alpha-1,4'-glucan [Leoni 2021]
Inhibitors (-) in Escherichia coli: methyl-alpha-D-glucoside (competitive inhibition) [Schmidt 1979]; phenyl-beta-D-glucoside (competitive inhibition) [Schmidt 1979]; acarbose [Weiss 2015]
Specific activity in Escherichia coli: 30 µmol/min/mg [Palmer 1976]; 9400 µmol/min/mg (pH 6.9, 28°C, disproportionation activity) [Krusong 2022]
Function in Escherichia coli: evolution (the enzyme belongs to the glycoside hydrolase family 77, GH77. The N-terminal domains of G77 members may represent a distinct type of starch-binding domain and define a distinct CBM family, which is supported by studying docking of maltooligosaccharides to the N-terminal domain in amylomaltases, representing the four clusters of the phylogenetic tree, preliminary evolutionary distribution of all 100 GH77 amylomaltases into four groups, sequence comparisons, overview) [Marecek 2021]; the amylomaltase from Escherichia coli, a bacterial GH77 member, possesses an N-terminal extension, that forms a distinct immunoglobulin-like fold domain, with unknown function. Residue Tyr108 may be involved in alpha-glucan binding. Molecular docking, overview [Marecek 2021]; physiological function (in general, GH77 4-alpha-glucanotransferases catalyse transfer of a glucan chain from one alpha-1,4-glucan to extend another alpha-1,4-glucan or produce a cyclic alpha-1,4-glucan from a single linear alpha-1,4-glucan chain. The enzyme is also known as amylomaltase in prokaryotes and as disproportionating enzyme in plants) [Marecek 2021]; evolution (the enzyme belongs to the glycoside hydrolase family 77, GH77. Comparisons of enzyme sequences, structure-function relationships, and different structure type groups, overview) [Leoni 2021]; metabolism (amylomaltases in prokaryotes are involved in glycogen degradation and maltose metabolism, involvement of amylomaltase in the degradation of glycogen in Escherichia coli) [Leoni 2021]; physiological function (amylomaltases (4-alpha-glucanotransferases) are enzymes which can perform a double-step catalytic process, resulting in a transglycosylation reaction. They hydrolyse glucosidic bonds of alpha-1,4'-D-glucans and transfer the glucan portion with the newly available anomeric carbon to the 4'-position of an alpha-1,4'-D-glucan acceptor. The intramolecular reaction produces a cyclic alpha-1,4'-glucan) [Leoni 2021]; evolution (members of 4alphaGTases include amylomaltases from microorganisms and disproportionation enzymes (D-enzymes) from plants and algae, as well as the bacterial cyclodextrin glucanotransferases (CGTases, EC 2.4.1.19). 4alphaGTases belong to the glycoside hydrolase GH13, GH57, and GH77 families as classified by the CAZy database. Pyrobaculum aerophilum amylomaltase belongs to GH77) [Krusong 2022]; physiological function (4-alpha-glucanotransferases (4alphaGTases) catalyze a hydrolysis of an alpha-1,4-linkage and a transfer of a (1,4)-alpha-D-glucan to an acceptor. The intermolecular transglycosylation or disproportionation reaction results in longer chain linear oligosaccharides, while the intramolecular transglycosylation or cyclization reaction produces large-ring cyclodextrins (LR-CDs) or cycloamyloses (CAs), which is a dominant feature in this group. Large-ring cyclodextrin (LR-CD) or cycloamylose (CA) are cyclic (1,4)-alpha-D-glucan polymers consisting of nine or more glucose units, a higher degree of polymerization (DP) than well-known cyclodextrins (alpha-, beta-, and gamma-cyclodextrins (CDs) or CD6, CD7, and CD8). LR-CDs can be produced from starch or linear amylose by an enzymatic reaction of 4alphaGTases, especially the amylomaltases and D-enzymes) [Krusong 2022]
Localisation in Escherichia coli: membrane (the enzyme contains a TIM barrel structure) [Marecek 2021]
Subunits in Escherichia coli: x * 78500, calculated from amino acid sequence [Weiss 2015]; the enzyme contains the domain N1, followed by the N-terminal domain (the potential novel SBD CBM family), the catalytic TIM-barrel domain A, and subdomains B1, B2 and B3, overview [Marecek 2021]
Molecular weight in Escherichia coli: 71000 Da (gel filtration, low molecular weight form) [Palmer 1976]; 370000 Da (gel filtration, high molecular weight form) [Palmer 1976]; 71000 Da [Schmidt 1979]; 71000 Da (strain ML 308) [Kitahata 1989a]; 93000 Da (SDS-PAGE) [Kitahata 1989a]; 124000 Da (strain Ml 30) [Kitahata 1989a]; 78500 Da (x * 78500, calculated from amino acid sequence) [Weiss 2015]
pH optimum in Escherichia coli: 6.9 [Schmidt 1979]; 6.5 [Kakefuda 1989, Kitahata 1989a]; 6.9 (disproportionation activity) [Krusong 2022]
pH range in Escherichia coli: 4-9 [Kitahata 1989a]
Temperature optimum in Escherichia coli: 35 °C [Kitahata 1989a]; 30 °C [Kaper 2004]; 28 °C (disproportionation activity) [Krusong 2022]
Temperature range in Escherichia coli: 30-55 °C [Kitahata 1989a]
Thermal stability in Escherichia coli: 45 °C (stable up to) [Kitahata 1989a]
Crystal structure in Escherichia coli: hanging drop vapor diffusion method, using 20% (w/v) PEG-3350 [Weiss 2015]; crystal structure analysis, PDB ID 4S3Q (4S3R) [Marecek 2021]; crystal structure analysis (PDB ID 4S3P), structure comparisons, detailed overview [Leoni 2021]
Cloning in Escherichia coli: seuence determined [Przylas 2000]; MalQ gene encodes amylomaltase [Wattebled 2003]; expression in Escherichia coli [Lu 2006]; expressed in Escherichia coli BL21(DE3) cells [Weiss 2015]; gene malQ, DNA and amino acid sequence determmination and analysis, phylogenetic analysis and tree [Marecek 2021]
Purification in Escherichia coli: E. coli ML 30, partially [Schmidt 1979]; iminodiacetic acid-Sepharose column chromatography and Superdex 200 gel filtration [Weiss 2015]
Application in Escherichia coli: potential industrial application of amylomaltases from extremophilic Bacteria and Archaea, overview [Leoni 2021]; synthesis (starch modifications and synthesis of cycloamyloses (CAs) for applicative purposes, detailed overview) [Leoni 2021]
Names used in Escherichia coli: amylomaltase [Kaper 2004, Weiss 2015, Marecek 2021, Leoni 2021, Krusong 2022]; disproportionating enzyme [Lu 2006]; DPE2 [Lu 2006]; MalQ [Weiss 2015, Marecek 2021, Leoni 2021, Krusong 2022]; GH77 amylomaltase [Marecek 2021]; 4alpha-GTase [Leoni 2021]; prokaryotic 4-alpha-glucanotransferase [Leoni 2021, Krusong 2022]; 4alphaGTase [Krusong 2022]

Protein in Thermotoga maritima: MSB8 [Liebl 1992]; studied in [Goda 1997, Roujeinikova 2002, Kim 2004]; mgt (Q60035) [Kaper 2004, Oh 2008]; mgtA (P80099) [Huber 1994]; mmtA (O33838), mgtA (P80099) [Raasch 2002]; mmtA (O33838) [Meissner 1998]
Natural substrates and products in Thermotoga maritima: maltopentaose + maltopentaose -> maltooligosaccharides (metabolism of starch in the bacterium) [Liebl 1992]
Substrates and products in Thermotoga maritima: amylopectin + maltopentaose -> maltooligosaccharides [Liebl 1992]; amylose + maltopentaose -> maltooligosaccharides [Liebl 1992]; maltoheptaose + maltopentaose -> maltooligosaccharides [Liebl 1992]; maltohexaose + maltopentaose -> maltooligosaccharides [Liebl 1992]; maltopentaose + maltopentaose -> new oligosaccharides [Liebl 1992]; maltotetraose + maltopentaose -> maltooligosaccharides [Liebl 1992]; maltose and maltotriose are not disproportionated, glucose does not function as an acceptor sugar in transfer reactions, glucose also never appears as a reaction product [Liebl 1992]; alpha-D-glucose, beta-D-fructose, D-ribose, D-arabinose, D-xylose, isomaltose, D-trehalose, D-cellobiose, lactose, sucrose, raffinose and N-acetyl-D-glucosamine cannot participate as acceptor sugars in glucanosyl transfer from amylose [Liebl 1992]; starch + maltopentaose -> alpha-1,4-D-glucans (starch can serve as acceptor molecule in glycosyl transfer reactions) [Liebl 1992]; unable to use maltotriose as donor sugar or glucose as acceptor sugar [Goda 1997]; amylopectin + maltose -> ? (Gtase) [Roujeinikova 2002]; amylose + maltose -> ? (Gtase) [Roujeinikova 2002]; maltotriose + maltotriose -> maltodextrins (Mtase) [Roujeinikova 2002]; 2 different 4-alpha-glucanotransferases, MTAse and Gtase [Roujeinikova 2002]; Gtase, glucose does not function as acceptor sugar, nor does it appear as reaction product [Roujeinikova 2002]; starch + maltose -> ? (Gtase) [Roujeinikova 2002]; polysaccharides, such as soluble starch, amylose and amylopectin, and maltooligosaccharides longer than maltose can be effective maltosyl group donors for the enzyme. All maltooligosaccharides are able to act as acceptor molecules in 4-alpha-glucanotransferase-mediated transfer of glucan segments from amylose [Kim 2004]; modification of granular corn starch with 4-alpha-glucanotransferase from without induction of gelatinization, analysis of the morphology of the modified starches with light and scanning electron microscopy, the granule integrity is mostly maintained after enzyme treatment, although some granules are partially fragmented, amylose and amylopectin levels can be altered, solubility and paste clarity of themodified starches are much higher than those of raw starch, and it shows thermoreversibility between 4 and 75°C, X-ray diffraction and relative crystallinity, overview; products: (not stated) [Oh 2008]; maltoheptaose + maltoheptaose -> ? (chain length distribution of the transfer products ranges from DP2 to about DP20, which is the upper size limit of oligosaccharides resolved with the TLC system used, but presumably even larger oligomers are also formed. Glucose is not observed as a product. The transfer products exclusively contain 1,4-glucosidic linkages) [Huber 1994]
Substrates and products in Thermotoga maritima: maltohexaose + maltohexaose -> ? (chain length distribution of the transfer products ranges from DP2 to about DP20, which is the upper size limit of oligosaccharides resolved with the TLC system used, but presumably even larger oligomers are also formed. Glucose is not observed as a product. The transfer products exclusively contain 1,4-glucosidic linkages) [Huber 1994]; 4-nitrophenyl-alpha-D-glucopyranoside, 4-nitrophenyl-alpha-D-maltotrioside, 4-methylumbelliferyl-alpha-D-glucopyranoside, and 5-bromo-4-chloro-3-indolyl-alpha-D-glucopyranoside are acceptors for GTase [Huber 1994]; GTase displays a broad transfer specificity [Raasch 2002]; the enzyme catalyses the transfer of maltosyl units from alpha-1,4-linked glucans or malto-oligosaccharides to other alpha-1,4-linked glucans, maltooligosaccharides or glucose [Raasch 2002]; amylopectin -> ? (incubation of the enzyme with starch or its constituents, i.e. amylose and amylopectin, leads to the formation of a set of multiples of maltose (i.e. maltose, maltotetraose, maltohexaose etc.)) [Meissner 1998]; amylose -> ? (incubation of the enzyme with starch or its constituents, i.e. amylose and amylopectin, leads to the formation of a set of multiples of maltose (i.e. maltose, maltotetraose, maltohexaose etc.)) [Meissner 1998]; the enzyme is highly specialised on the transfer of maltosyl residues from aalpha-1,4-linked glucans or malto-oligosaccharides to other alpha-1,4-linked glucans, malto-oligosaccharides, or glucose [Meissner 1998]; starch -> ? (incubation of the enzyme with starch or its constituents, i.e. amylose and amylopectin, leads to the formation of a set of multiples of maltose (i.e. maltose, maltotetraose, maltohexaose etc.)) [Meissner 1998]
Activators (+) in Thermotoga maritima: maltoheptaose (stimulating effect of maltooligosaccharides on the conversion of amylose, 15 mM, relative activity 124%) [Liebl 1992]; maltohexaose (stimulating effect of maltooligosaccharides on the conversion of amylose, 15 mM, relative activity 144%) [Liebl 1992]; maltopentaose (stimulating effect of maltooligosaccharides on the conversion of amylose, 15 mM, relative activity 210%) [Liebl 1992]; maltose (stimulating effect of maltooligosaccharides on the conversion of amylose, relative activity 259%) [Liebl 1992]; maltotetraose (stimulating effect of maltooligosaccharides on the conversion of amylose, 15 mM, relative activity 246%) [Liebl 1992]; maltotriose (stimulating effect of maltooligosaccharides on the conversion of amylose, 15 mM, relative activity 210%) [Liebl 1992]
Inhibitors (-) in Thermotoga maritima: EDTA [Raasch 2002]; FeCl3 (1 mM, 40% loss of activity) [Meissner 1998]; HgCl2 (0.1 mM, complete loss of activity) [Meissner 1998]; neither CaCl2, MgCl2, BaCl2, NiCl2 or CoCl2 (all at 1 mM) nor 50-200 mM NaCl or 50-200 mM EDTA have a significant influence on transferase activity [Meissner 1998]
Localisation in Thermotoga maritima: cytoplasm [Liebl 1992]
Subunits in Thermotoga maritima: monomer (1 * 53000, SDS-PAGE) [Liebl 1992]; dimer (2 * 74000) [Raasch 2002]; monomer (1 * 51800) [Raasch 2002]
Molecular weight in Thermotoga maritima: 53000 Da (SDS-PAGE) [Liebl 1992]; 56000 Da (size exclusion chromatography) [Liebl 1992]; 53000 Da [Raasch 2002]
pH optimum in Thermotoga maritima: 7-8 [Liebl 1992]; 6-7 [Kim 2004]; 6.5 [Raasch 2002, Meissner 1998]; 7.5 [Raasch 2002]
pH range in Thermotoga maritima: 3.5-10 [Liebl 1992]; 5.2-7.5 (more than 50% relative activity at pH values between 5.2 and 7.5) [Meissner 1998]
Temperature optimum in Thermotoga maritima: 70 °C [Liebl 1992, Raasch 2002]; 65-70 °C [Kim 2004]; 80 °C [Kaper 2004]; 85-90 °C [Raasch 2002, Meissner 1998]
Temperature range in Thermotoga maritima: 30-90 °C [Liebl 1992]; 65-95 °C (more than 50% relative activity at temperatures between 65°C and 95°C) [Meissner 1998]
pH stability in Thermotoga maritima: 5.2-7.5 (2 h, 80°C, less than 25% loss of initial activity) [Meissner 1998]
Thermal stability in Thermotoga maritima: 37-80 °C (stable at 37°C, retains more than 90% of its maximum activity between 55-80°C, half-life of activity of about 3 h at 80°C) [Liebl 1992]; 70 °C (stable below) [Kim 2004]; 80 °C (t1/2: 3 h) [Raasch 2002]; 80 °C (t1/2: 36 h) [Raasch 2002]; 70 °C (half-life: 21 days) [Meissner 1998]; 85 °C (half-life: 17 h) [Meissner 1998]; 90 °C (half-life: 2.5 h) [Meissner 1998]; 95 °C (50% inactivation within 10 min) [Meissner 1998]
Crystal structure in Thermotoga maritima: Gtase, hanging drop method, inhibitor complex,crystals belong to space group I222, unit-cell dimensions a = 92.6 A, b = 180.3 A, c = 199.2 A, free Gtase crystals a = 94.5 A, b = 181.4 A, c = 197.3 A [Roujeinikova 2002]; hanging-drop vapor-diffusion method [Raasch 2002]
Cloning in Thermotoga maritima: chromosomal gene cloned and expressed in Escherichia coli and Corynebacterium glutamicum [Liebl 1992]; cloned and expressed in Escherichia coli [Roujeinikova 2002]; expression in Escherichia coli [Kim 2004, Raasch 2002]; expression in Escherichia coli strain BL21 [Oh 2008]; high-level expression of recombinant 4-alpha-glucanotransferase under control of the tac promoter is achieved in Escherichia coli [Huber 1994]
Purification in Thermotoga maritima: recombinant enzyme [Liebl 1992]
Application in Thermotoga maritima: synthesis (production of isomalto-oligosaccharides) [Kaper 2004]; food industry TmalphaGT can be used to produce granular corn starch, which contains amylose and amylopectin having lower molecular weights and a thermoreversible gelation property [Oh 2008]
Names used in Thermotoga maritima: GTase [Liebl 1992, Roujeinikova 2002, Huber 1994]; maltodextrin glycosyltransferase [Liebl 1992]; 4-alpha-glucanotransferase [Kim 2004]; 4-alpha-GTase [Kim 2004]; amylomaltase [Kaper 2004]; TmalphaGT [Oh 2008]; exo-MGTase [Raasch 2002]; maltosyltransferase [Raasch 2002]; MgtA [Raasch 2002]; MmtA [Raasch 2002]; MTase [Raasch 2002]

Protein in Arabidopsis thaliana: Columbia wild-type [Lin 1988]; studied in [Kakefuda 1989, Jeon 1997, Colleoni 1999a, Colleoni 1999b, Wattebled 2003, Lu 2004]; DPE1 (Q9LV91) [Kaper 2004, Tantanarat 2014]; DPE2 (Q8RXD9) [Lu 2006, Steichen 2008]; DPE1 (Q9LV91), DPE2 (Q8RXD9) [Krusong 2022]
Reaction and mechanism in Arabidopsis thaliana: maltononaose + maltotriose = maltoundecaose + D-glucose (catalytic mechanism and domain structure and function) [Steichen 2008]; Transfers a segment of a (1->4)-alpha-D-glucan to a new position in an acceptor, which may be glucose or a (1->4)-alpha-D-glucan (cyclization mechanism of amylomaltase AtDPE1, overview) [Krusong 2022]
Natural substrates and products in Arabidopsis thaliana: amylomaltase is involved in the conversion of maltose to sucrose in the cytosol [Lu 2004]; 1,4-alpha-D-glucan + 1,4-alpha-D-glucan -> maltooligosaccharides (it is proposed that a soluble heteroglycan is the in vivo substrate for DPE2. An alternative route to metabolize the glucan residues in soluble heteroglycane exists in Arabidopsis thaliana) [Lu 2006]; 4-alpha-glucanotransferase is essential for maltose metabolism in photosynthetic leaves [Steichen 2008]
Substrates and products in Arabidopsis thaliana: maltodextrin + D-glucose -> maltooligosaccharides [Lin 1988]; maltoheptaose + maltopentaose -> maltooligosaccharides [Lin 1988, Jeon 1997]; maltotetraose + maltopentaose -> maltooligosaccharides [Lin 1988, Jeon 1997]; maltotriose + maltotriose -> maltopentaose + D-glucose [Lin 1988, Kakefuda 1989]; 2 major forms, D1 and D2 [Lin 1988]; glucose is the major product of the D-enzyme reaction [Lin 1988, Wattebled 2003]; amylopectin is no substrate, maltose is not a product [Lin 1988]; starch + glucose -> maltotriose + ? [Lin 1988]; 1,4-alpha-D-glucan + 1,4-alpha-D-glucan -> maltooligosaccharide [Lu 2006]; DPE2 transfers the non-reducing glucosyl unit from maltose to glycogen by a ping-pong mechanism. The forward reaction, i.e. consumption of maltose, is specific for the beta-anomer of maltose, while the reverse reaction, i.e. production of maltose, is not stereospecific for the acceptor glucose [Steichen 2008]; maltotriose + maltotriose -> maltooligosaccharides [Tantanarat 2014]; potato amylose + glycosyl acceptor -> cycloamylose (product: the enzyme can produce cycloamyloses in the range 1650 glucose residues) [Tantanarat 2014]; the enzyme AtDPE1 produces oligosaccharides with degree of polymerization (DP) of DP16-DP50 from potato amylose [Krusong 2022]
Inhibitors (-) in Arabidopsis thaliana: aplanin (Bay e 4609, pseudooligosaccharide resembling amylose with a hydroxymethylconduritol unit and a 4-amino-4-deoxy-D-chinorose residue linked to a varying number of alpha-D-glucose units from 7-30) [Lin 1988]
KM in Arabidopsis thaliana: 27.5 mM for maltotriose (at pH 7.0 and 37 °C) [Tantanarat 2014]
kcat in Arabidopsis thaliana: 580 s-1 for maltotriose (at pH 7.0 and 37 °C) [Tantanarat 2014]
kcat/KM in Arabidopsis thaliana: 21.6 mM-1 s-1 for maltotriose (at pH 7.0 and 37 °C) [Tantanarat 2014]
Specific activity in Arabidopsis thaliana: 1.13 µmol/min/mg (D2) [Lin 1988]; 4.87 µmol/min/mg (D1) [Lin 1988]
Function in Arabidopsis thaliana: evolution (members of 4alphaGTases include amylomaltases from microorganisms and disproportionation enzymes (D-enzymes) from plants and algae, as well as the bacterial cyclodextrin glucanotransferases (CGTases, EC 2.4.1.19). 4alphaGTases belong to the glycoside hydrolase GH13, GH57, and GH77 families as classified by the CAZy database. Pyrobaculum aerophilum amylomaltase belongs to GH77) [Krusong 2022]; physiological function (4-alpha-glucanotransferases (4alphaGTases) catalyze a hydrolysis of an alpha-1,4-linkage and a transfer of a (1,4)-alpha-D-glucan to an acceptor. The intermolecular transglycosylation or disproportionation reaction results in longer chain linear oligosaccharides, while the intramolecular transglycosylation or cyclization reaction produces large-ring cyclodextrins (LR-CDs) or cycloamyloses (CAs), which is a dominant feature in this group. Large-ring cyclodextrin (LR-CD) or cycloamylose (CA) are cyclic (1,4)-alpha-D-glucan polymers consisting of nine or more glucose units, a higher degree of polymerization (DP) than well-known cyclodextrins (alpha-, beta-, and gamma-cyclodextrins (CDs) or CD6, CD7, and CD8). LR-CDs can be produced from starch or linear amylose by an enzymatic reaction of 4alphaGTases, especially the amylomaltases and D-enzymes) [Krusong 2022]
Localisation in Arabidopsis thaliana: chloroplast [Kakefuda 1989, Krusong 2022]; cytosol [Lu 2004, Steichen 2008, Krusong 2022]
Source tissue in Arabidopsis thaliana: leaf [Lin 1988, Kakefuda 1989, Jeon 1997, Colleoni 1999b, Wattebled 2003, Lu 2004, Steichen 2008]; tuber [Lin 1988, Kakefuda 1989, Jeon 1997, Colleoni 1999b, Wattebled 2003]; kernel [Kakefuda 1989]; embryo [Wattebled 2003]; kernel (kernel endosperm) [Wattebled 2003]; seed [Wattebled 2003]
Variants in Arabidopsis thaliana: the glycosyl hydrolase domain alone provides disproportionating activity with a much higher affinity for short maltodextrins than the complete wild-type enzyme, while absence of the carbohydrate binding modules completely abolishes activity with large complex carbohydrates, reflecting the presumed function of DPE2 in vivo [Steichen 2008]
Subunits in Arabidopsis thaliana: DPE2 is a modular protein consisting of a family 77 glycosyl hydrolase domain, similar to DPE1, but unlike DPE1 the domain is interrupted by an insertion of about 150 amino acids as well as an N-terminal extension that consists of two carbohydrate binding modules, domain structure and functiosn, overview [Steichen 2008]; homodimer (2 * 66000, SDS-PAGE) [Tantanarat 2014]; dimer (the D-enzyme from Arabidopsis thaliana (AtDPE1) is present in a dimeric form) [Krusong 2022]; the monomeric AtDPE1 possesses a long N-terminal part as a dimerization arm for engagement [Krusong 2022]; isoform AtDPE2 specially contains two putative carbohydrate-binding modules (CBM20) at the N-terminus. In addition, the catalytic domain sequence is also divided into two parts as there is an insertion of 173 amino acid residues between the area of nucleophilic and acid/base-catalytic residues [Krusong 2022]
Molecular weight in Arabidopsis thaliana: 66000 Da (2 * 66000, SDS-PAGE) [Tantanarat 2014]; 123000 Da (gel filtration) [Tantanarat 2014]
pH optimum in Arabidopsis thaliana: 6.5 [Lin 1988, Kakefuda 1989]; 6-8 [Tantanarat 2014]; 6-8 (disproportionation activity) [Krusong 2022]; 7 (disproportionation activity) [Krusong 2022]
Temperature optimum in Arabidopsis thaliana: 30 °C [Kaper 2004]; 37 °C [Tantanarat 2014]; 37 °C (disproportionation activity) [Krusong 2022]; 42 °C (disproportionation activity) [Krusong 2022]
pI in Arabidopsis thaliana: 5.1 (calculated from amino acid sequence) [Tantanarat 2014]
pH stability in Arabidopsis thaliana: 4 (no activity detected) [Lin 1988]
Thermal stability in Arabidopsis thaliana: 60 °C (loses activity when incubated for 10 min) [Lin 1988]

References:
[Palmer 1976] Palmer, T.N.; Ryman, B.; Whelan, W.J. The action pattern of amylomaltase from Escherichia coli (1976), Eur. J. Biochem., 69, 105-115.
[Schmidt 1979] Schmidt, J.; John, M. Starch metabolism in Pseudomonas stutzeri. II. Purification and properties of a dextrin glycosyl-transferase (D-enzyme) and amylomaltase (1979), Biochim. Biophys. Acta, 566, 100-114.
[Lin 1988] Lin, T.P.; Preiss, J. Characterization of D-enzyme (4-alpha-glucanotransferase) in Arabidopsis leaf (1988), Plant Physiol., 86, 260-265.
[Kakefuda 1989] Kakefuda, G.; Duke, S.H. Characterization of pea chloroplast D-enzyme (4-alpha-D-glucanotransferase) (1989), Plant Physiol., 91, 136-143.
[Kitahata 1989a] Kitahata, S.; Murakami, H.; Okada, S. Purification and some properties of amylomaltase from Escherichia coli IFO 3806 (1989), Agric. Biol. Chem., 53, 2653-2659.
[Kitahata 1989b] Kitahata, S.; Murakami, H.; Sone, Y.; Misaki, A. The acceptor specificity of amylomaltase from Escherichia coli IFO 3806 (1989), Agric. Biol. Chem., 53, 2661-2666.
[Liebl 1992] Liebl, W.; Feil, R.; Gabelsberger, J.; Kellermann, J.; Schleifer, K.H. Purification and characterization of a novel thermostable 4-alpha-glucanotransferase of Thermotoga maritima cloned in Escherichia coli (1992), Eur. J. Biochem., 207, 81-88.
[Goda 1997] Goda, S.K.; Eissa, O.; Akhtar, M.; Minton, N.P. Molecular analysis of a Clostridium butyricum NCIMB 7423 gene encoding 4-alpha-glucanotransferase and characterization of the recombinant enzyme produced in Escherichia coli (1997), Microbiology, 143, 3287-3294.
[Jeon 1997] Jeon, B.S.; Taguchi, H.; Sakai, H.; Ohshima, T.; Wakagi, T.; Matsuzawa, H. 4-alpha-glucanotransferase from the hyperthermophilic archaeon Thermococcus litoralis. Enzyme purification and characterization, and gene cloning, sequencing and expression in Escherichia coli (1997), Eur. J. Biochem., 248, 171-178.
[Colleoni 1999a] Colleoni, C.; Dauvillee, D.; Mouille, G.; Buleon, A.; Gallant, D.; Bouchet, B.; Morell, M.; Samuel, M.; Delrue, B.; d'Hulst, C.; Bliard, C.; Nuzillard, J.M.; Ball, S. Genetic and biochemical evidence for the involvement of alpha-1,4 glucanotransferases in amylopectin synthesis (1999), Plant Physiol., 120, 993-1003.
[Colleoni 1999b] Colleoni, C.; Dauvillee, D.; Mouille, G.; Morell, M.; Samuel, M.; Slomiany, M.C.; Lienard, L.; Wattebled, F.; d'Hulst, C.; Ball, S. Biochemical characterization of the Chlamydomonas reinhardtii alpha-1,4 glucanotransferase supports a direct function in amylopectin biosynthesis (1999), Plant Physiol., 120, 1005-1014.
[Terada 1999] Terada, Y.; Fujii, K.; Takaha, T.; Okada, S. Thermus aquaticus ATCC 33923 amylomaltase gene cloning and expression and enzyme characterization: production of cycloamylose (1999), Appl. Environ. Microbiol., 65, 910-915.
[Nakayama 2000] Nakayama, A.; Yamamoto, K.; Tabata, S. High expression of glycogen-debranching enzyme in Escherichia coli and its competent purification method (2000), Protein Expr. Purif., 19, 298-303.
[Przylas 2000] Przylas, I.; Tomoo, K.; Terada, Y.; Takaha, T.; Fujii, K.; Saenger, W.; Strater, N. Crystal structure of amylomaltase from Thermus aquaticus, a glycosyltransferase catalyzing the production of large cyclic glucans (2000), J. Mol. Biol., 296, 873-886.
[Van der Maarel 2000] Van der Maarel, M.J.E.C.; Euverink, G.J.W.; Binnema, D.J.; Bos, H.T.P.; Bergsma, J. Amylomaltase from the hyperthermophilic bacterium Thermus thermophilus: Enzyme characteristics and application in the starch industry (2000), Meded. -Fac. Landbouwkd. Toegepaste Biol. Wet., 65, 231-234.
[Roujeinikova 2002] Roujeinikova, A.; Raasch, C.; Sedelnikova, S.; Liebl, W.; Rice, D.W. Crystal structure of Thermotoga maritima 4-alpha-glucanotransferase and its acarbose complex: Implications for substrate specificity and catalysis (2002), J. Mol. Biol., 321, 149-162.
[Wattebled 2003] Wattebled, F.; Ral, J.P.; Dauvillee, D.; Myers, A.M.; James, M.G.; Schlichting, R.; Giersch, C.; Ball, S.G.; D'Hulst, C. STA11, a Chlamydomonas reinhardtii locus required for normal starch granule biogenesis, encodes disproportionating enzyme. Further evidence for a function of alpha-1,4 glucanotransferases during starch granule biosynthesis in green algae (2003), Plant Physiol., 132, 137-145.
[Kim 2004] Kim, K.Y.; Kim, C.H. Expression of Thermotoga maritima 4-alpha-glucanotransferase gene in E. coli and characterization of the recombinant enzyme (2004), Agric. Chem. Biotechnol., 47, 133-136.
[Kaper 2004] Kaper, T.; van der Maarel, M.J.; Euverink, G.J.; Dijkhuizen, L. Exploring and exploiting starch-modifying amylomaltases from thermophiles (2004), Biochem. Soc. Trans., 32, 279-282.
[Lu 2004] Lu, Y.; Sharkey, T.D. The role of amylomaltase in maltose metabolism in the cytosol of photosynthetic cells (2004), Planta, 218, 466-473.
[Lu 2006] Lu, Y.; Steichen, J.M.; Yao, J.; Sharkey, T.D. The role of cytosolic alpha-glucan phosphorylase in maltose metabolism and the comparison of amylomaltase in Arabidopsis and Escherichia coli (2006), Plant Physiol., 142, 878-889.
[Kaper 2007] Kaper, T.; Leemhuis, H.; Uitdehaag, J.C.; van der Veen, B.A.; Dijkstra, B.W.; van der Maarel, M.J.; Dijkhuizen, L. Identification of acceptor substrate binding subsites +2 and +3 in the amylomaltase from Thermus thermophilus HB8 (2007), Biochemistry, 46, 5261-5269.
[Barends 2007] Barends, T.R.; Bultema, J.B.; Kaper, T.; van der Maarel, M.J.; Dijkhuizen, L.; Dijkstra, B.W. Three-way stabilization of the covalent intermediate in amylomaltase, an alpha-amylase-like transglycosylase (2007), J. Biol. Chem., 282, 17242-17249.
[Steichen 2008] Steichen, J.M.; Petty, R.V.; Sharkey, T.D. Domain characterization of a 4-alpha-glucanotransferase essential for maltose metabolism in photosynthetic leaves (2008), J. Biol. Chem., 283, 20797-20804.
[Oh 2008] Oh, E.J.; Choi, S.J.; Lee, S.J.; Kim, C.H.; Moon, T.W. Modification of granular corn starch with 4-alpha-glucanotransferase from Thermotoga maritima: effects on structural and physical properties (2008), J. Food Sci., 73, C158-C166.
[Hansen 2009] Hansen, M.; Blennow, A.; Pedersen, S.; Engelsen, S. Enzyme modification of starch with amylomaltase results in increasing gel melting point (2009), Carbohydr. Polym., 78, 72-79.
[Weiss 2015] Weiss, S.C.; Skerra, A.; Schiefner, A. structural basis for the interconversion of maltodextrins by MalQ, the amylomaltase of Escherichia coli (2015), J. Biol. Chem., 290, 21352-21364.
[Tantanarat 2014] Tantanarat, K.; ONeill, E.; Rejzek, M.; Field, R.; Limpaseni, T. Expression and characterization of 4-alpha-glucanotransferase genes from Manihot esculenta Crantz and Arabidopsis thaliana and their use for the production of cycloamyloses (2014), Process Biochem., 49, 84-89.
[Huber 1994] Huber, W.; Liebl, W. Acceptor specificity of 4-alpha-glucanotransferase of Thermotoga maritima (1994), Biocatal. Biotransform., 11, 105-115 .
[Raasch 2002] Raasch, C.; Roujeinikova, A.; Meissner, H.; Rice, D.; Liebl, W. Biochemical properties and structural features of the thermostable maltodextrin transglycosidases from Thermotoga maritima (2002), Biologia, 57, 101-108 .
[Meissner 1998] Meissner, H.; Liebl, W. Thermotoga maritima maltosyltransferase, a novel type of maltodextrin glycosyltransferase acting on starch and malto-oligosaccharides (1998), Eur. J. Biochem., 258, 1050-1058 .
[Sorndech 2016] Sorndech, W.; Sagnelli, D.; Meier, S.; Jansson, A.M.; Lee, B.H.; Hamaker, B.R.; Rolland-Sabate, A.; Hebelstrup, K.H.; Tongta, S.; Blennow, A. Structure of branching enzyme- and amylomaltase modified starch produced from well-defined amylose to amylopectin substrates (2016), Carbohydr. Polym., 152, 51-61 .
[Boonna 2019] Boonna, S.; Rolland-Sabate, A.; Lourdin, D.; Tongta, S. Macromolecular characteristics and fine structure of amylomaltase-treated cassava starch (2019), Carbohydr. Polym., 205, 143-150 .
[Marecek 2021] Marecek, F.; Mller, M.S.; Svensson, B.; Janecek, S. A putative novel starch-binding domain revealed by in silico analysis of the N-terminal domain in bacterial amylomaltases from the family GH77 (2021), 3 Biotech, 11, 229.
[Leoni 2021] Leoni, C.; Gattulli, B.A.R.; Pesole, G.; Ceci, L.R.; Volpicella, M. Amylomaltases in extremophilic microorganisms (2021), Biomolecules, 11, 1335.
[Korompokis 2021] Korompokis, K.; Deleu, L.J.; De Brier, N.; Delcour, J.A. Investigation of starch functionality and digestibility in white wheat bread produced from a recipe containing added maltogenic amylase or amylomaltase (2021), Food Chem., 362, 130203.
[Krusong 2022] Krusong, K.; Ismail, A.; Wangpaiboon, K.; Pongsawasdi, P. Production of large-ring cyclodextrins by amylomaltases (2022), Molecules, 27, 1446.